Relations of Homo sapiens TRUB1 in HumanCyc, through Pathway Commons
The pairs below are inferred automatically from reactions and complexes. Any citations are for those, not for the pair itself.

TRUB1 catalyses a step that follows the step catalysed by ADPRM; NUDT5; NUDT9; RBKS; TRPM2; TYMP [PMID 7284378]; UCKL1; UPP1 [PMID 9850074]; UPP2 [PMID 12849978].
TRUB1 controls consumption of D-ribofuranose 5-phosphate(2-); uracil.
TRUB1 controls production of pseudouridine 5'-phosphate(2-).